Important Functions and Molecular Mechanisms of Mitochondrial Redox Signaling in Pulmonary Hypertension
Important Functions and Molecular Mechanisms of Mitochondrial Redox Signaling in Pulmonary Hypertension. Jorge Reyes-García, et al. Antioxidants (Basel). 2022 Mar;11(3):473. PMC8944689, F2

Glutaminolysis and glutamate accumulation contribute to pulmonary hypertension (PH). Glutaminolysis is a mitochondrial process responsible for obtaining cellular energy from the breakdown of glutamine. In this cellular pathway, glutamine is converted into glutamate, aspartate, CO2, pyruvate, lactate, alanine, and citrate. Initially, glutamine enters the pulmonary vascular cells via a glutamine transporter and is deaminated to glutamate by glutaminase (GLS1). Subsequently, glutamate is converted to α-ketoglutarate (α-KG) by glutamate dehydrogenase. α kg enters the tricarboxylic acid (TCA) cycle, where it is decarboxylated by α kg dehydrogenase to succinyl-CoA and CO2, providing energy for proliferating cells. Accumulation of glutamate in pulmonary vascular cells promotes PH. In addition, stiffening of the extracellular matrix in remodeled pulmonary cells activates the transcriptional coactivators Yes-associated protein 1 (YAP) and TAZ, leading to upregulation of GLS1 and enhanced glutaminolysis. Furthermore, in remodeled pulmonary arteries, the N-methyl-d-aspartate receptor (NMDAR) is overexpressed and overactivated.

Candidate Homo sapiens genes, from OCR of the figure and alias matching: GRIN1, GRIN2A, GRIN2B, GRIN2C, GRIN2D, GRIN3A, GRIN3B, ATP8A2, GLS, YAP1, TAFAZZIN, WWTR1, MIXL1
